Regulated entity: LAMA3
Type: protein
Organism: Homo sapiens
Identifier: Q16787
Protein name: Laminin subunit alpha-3

Curated causal relations that act on it:
- GDNF (Glial cell line-derived neurotrophic factor) increases the expression of LAMA3 by transcriptional regulation (indirect).
  Evidence (PMID 15212950; Rattus norvegicus, neural stem cell): We characterize the network of 43 genes induced by GDNF overproduction of neuronal progenitor cells (ST14A), which mainly regulate migration and differentiation of neuronal progenitor cells.Laminin, Mpl3, Alcam, Bin1, Id1, Id2, Id3, neuregulin1, the ephrinB2-receptor, neuritin, focal adhesion kinase (FAK), Tc10, Pdpk1, clusterin, GTP-cyclooxygenase1, and follistatin are genes up-regulated by GDNF overexpression.